a tetraketide-[chaxamycin PKS] (cpd48958) in ModelSEED biochemistry

formula C29H43N4O13PR2S, charge 0; SMILES *[NH2+][C@@H](COP(=O)([O-])OCC(C)(C)[C@@H](O)C(=O)NCCC(=O)NCCSC(=O)C(C)C(=O)CC(=O)C(C)C(O)c1cc(N)cc(O)c1)C(*)=O

Synonyms: a 7-(3-amino-5-hydroxyphenyl)-7-hydroxy-2,6-dimethyl-3,5-dioxoheptanoyl-[chaxamycin PKS]

MetaCyc Tetraketide-Chaxamycin-PKS

Formed in:
- NADPH + 4 H+ + Malonyl-CoA + 2 D-methylmalonyl-CoA + 3-amino-5-hydroxybenzoyl-[chaxamycin PKS] <=> NADP + 3 CoA + 3 CO2 + a tetraketide-[chaxamycin PKS] (rxn58224)
Consumed in:
- NADPH + O2 + H+ + a tetraketide-[chaxamycin PKS] <=> H2O + NADP + 7-(3-amino-2,5-dihydroxyphenyl)-7-hydroxy-2,6-dimethyl-3,5-dioxoheptanoyl-[chaxamycin PKS] (rxn57940)